Thermodynamics of the reactions of acetate-CoA ligase (EC 6.2.1.1), NIST TECRDB

ATP(aq) + acetate(aq) + CoA(aq) = AMP(aq) + diphosphate(aq) + acetyl-CoA(aq)
  Guynn R.W.; Webster L.T. Jr.; Veech R.L.; J. Biol. Chem.; 249 3248 (1974). Method: spectrophotometry and enzymatic assay.
  - K' 8.29, T 311.15 K, pH 7, pMg 3.1, I 0.25 M, rating A
  - K' 11.6, T 298.15 K, pH 7, pMg 3.02, I 0.25 M, rating A
  - K' 11.4, T 298.15 K, pH 7, pMg 3.11, I 0.25 M, rating A
  - K' 13.7, T 298.15 K, pH 6.99, pMg 3.11, I 0.25 M, rating A
  - K' 9.81, T 298.15 K, pH 7.07, pMg 3.14, I 0.25 M, rating A
  - K' 8.66, T 311.15 K, pH 7.03, pMg 3.19, I 0.25 M, rating A
  - K' 8.15, T 311.15 K, pH 7.03, pMg 3.19, I 0.25 M, rating A
  - K' 9.85, T 311.15 K, pH 7.03, pMg 3.19, I 0.25 M, rating A
  - K' 9.82, T 311.15 K, pH 7.03, pMg 3.19, I 0.25 M, rating A
  - K' 8.7, T 311.15 K, pH 7.03, pMg 3.13, I 0.25 M, rating A
  - K' 8.68, T 311.15 K, pH 7.03, pMg 3.13, I 0.25 M, rating A
  - K' 9.88, T 311.15 K, pH 7.03, pMg 3.12, I 0.25 M, rating A
  - K' 10.4, T 311.15 K, pH 7.06, pMg 4.6, I 0.25 M, rating A
  - K' 9.7, T 311.15 K, pH 7.07, pMg 4.44, I 0.25 M, rating A
  - K' 8.99, T 311.15 K, pH 7.05, pMg 4.44, I 0.25 M, rating A
  - K' 8.9, T 311.15 K, pH 7.1, pMg 4.44, I 0.25 M, rating A
  - K' 15.5, T 311.15 K, pH 6.89, pMg 2.2, I 0.25 M, rating A
  - K' 15.2, T 311.15 K, pH 6.89, pMg 2.2, I 0.25 M, rating A
  - K' 14.4, T 311.15 K, pH 7.4, pMg 2.28, I 0.25 M, rating A
  - K' 14.9, T 311.15 K, pH 7.41, pMg 2.28, I 0.25 M, rating A
  - K' 19.4, T 311.15 K, pH 7.53, pMg 2.3, I 0.25 M, rating A
  - K' 9.74, T 311.15 K, pH 7.03, pMg 3.13, I 0.25 M, rating A
  - K' 9.82, T 311.15 K, pH 7.06, pMg 2.55, I 0.25 M, rating A
  - K' 8.45, T 311.15 K, pH 7, pMg 3.08, I 0.25 M, rating A
  - K' 10.7, T 298.15 K, pH 7, pMg 3.11, I 0.25 M, rating A
  - K' 9.54, T 311.15 K, pH 7.03, pMg 3.19, I 0.25 M, rating A
  - K' 9.66, T 311.15 K, pH 7.04, pMg 3.59, I 0.25 M, rating A
  - K' 18.8, T 311.15 K, pH 7.53, pMg 2.3, I 0.25 M, rating A
  - K' 8.34, T 311.15 K, pH 7.03, pMg 3.13, I 0.25 M, rating A
  - K' 11.5, T 311.15 K, pH 6.97, pMg 2.6, I 0.25 M, rating A
  - K' 11.1, T 298.15 K, pH 7, pMg 3.11, I 0.25 M, rating A
  - K' 9.68, T 311.15 K, pH 7.03, pMg 3.13, I 0.25 M, rating A
  - K' 15.7, T 311.15 K, pH 7.39, pMg 2.28, I 0.25 M, rating A
  - K' 8.46, T 311.15 K, pH 7, pMg 3.09, I 0.25 M, rating A
ATP(aq) + acetate(aq) + CoA(aq) = AMP(aq) + diphosphate(aq) + acetyl-CoA(aq)
  Jones M.E.; Fed. Proc. Fed. Am. Soc. Exp. Biol.; 12 708 (1953). Method: spectrophotometry and chemical analysis. Buffer: Tris (0.16 mol dm-3).
  - K' 2.7, T 310.15 K, pH 7.5, rating B
ATP(aq) + acetate(aq) + CoA(aq) = AMP(aq) + diphosphate(aq) + acetyl-CoA(aq)
  Hele P.; J. Biol. Chem.; 206 671 (1954). Method: enzymatic assay. Buffer: Tris (0.1 mol dm-3).
  - K' 0.86, T 311.15 K, pH 8, rating C
  - K' 0.86, T 311.15 K, pH 8.5, rating C
  - K' 0.86, T 311.15 K, pH 7.5, rating C
ATP(aq) + propanoate(aq) + CoA(aq) = AMP(aq) + diphosphate(aq) + propanonyl-CoA(aq)
  Hele P.; J. Biol. Chem.; 206 671 (1954). Method: enzymatic assay. Buffer: Tris (0.1 mol dm-3).
  - K' 1.15, T 311.15 K, pH 8, rating C